A Biophysically-Based Mathematical Representation of Interstitial Cells of Cajal Pacemaker Potentials produced from a Unitary Potential Basis (CellML model)

Publication: PMID 19527643

This CellML model is known to run PCEnv to replicate the published results. Because the model is in a CellML 1.1 format (as opposed to CellML 1.0) COR is unable to run the model. However, where possible unit checking was carried out and to our knowledge they are consistent.
Phasic gastrointestinal (GI) muscle is able to autonomously generate rhythmic contractions independent of the enteric nervous system. The electrical activity that generates these rhythmic contractions are called slow waves, or pacemaker potentials (PP), and they are produced by a specialised group of pacemaker cells called Interstitial Cells of Cajal (ICC). They pass via gap junctions from the ICC to smooth muscle cells (SMC), activating L-type Ca2+ channels, Ca2+ influx and the contraction of the SMC. Full slow waves result from the summation of a large number of localised cellular membrane fluctuations, and are know as unitary potentials (UPs). These are generated at intracellular sites called pacemaker units, and are known to play an essential role in driving the coordinated contraction of GI muscles.
In the study described here, Richard Faville et al. have developed a mathematical model of the ICC pacemaker potential. The model can be divided into two distinct components: the bulk cytoplasm and the pacemaker units. The later have been described previously (Faville et al., 2008, and the CellML description of this model can be found here). The pacemaker unit model quantitatively describes the transmembrane ion flows and intracellular Ca2+ dynamics from a single ICC pacemaker unit, and a schematic diagram of this model can be seen in the figure immediately below.
The bulk cytoplasmic model describes the ionic conductances that have been identified as being essential for the for coordinated ICC activity, but were absent in the pacemaker unit description, namely 2 calcium currents; I_CaT and I_Ca(Ext); several potassium currents; I_K(v1.1), I_K(ERG), I_K(Ca), and I_K(B); and finally, a non-specific inward leakage current (I_L). In addition, the bulk cytoplasmic model also describes intracellular calcium fluxes, and defines state variable derivatives such as the cytosolic calcium concentration (C_Cy), and the membrane potential (Vm).
The combined model is described here in CellML 1.1. The pacemaker unit is defined and is imported into the bulk cytoplasm 7 times (note that the number of pacemaker units that could be used within the modelling framework is completely arbitrary, however 7 appears to be the minimum number required to adequately describe the pacemaker potential depolarisation). In order to embed the pacemaker model within the bulk cytoplasm modelling framework the original pacemaker model had to be modified slightly. This is because the it was only representative of pacemaker activity near the resting membrane potential of -70mV. In its modified form and embedded within the bulk cytoplasm it is now capable of simulating pacemaker activity under conditions of membrane depolarisation (Vm > -60mV). A full schematic diagram of the combined model is illustrated in the figure below.

Component I_CaT
  values: g_CaT = 800 picosiemens, ECaT = 17 millivolt, alpha_OT = 240 first order rate constant, beta_OT = 72 first order rate constant, OCaT = 0
  I_CaT = g_CaT * OCaT * (Vm - ECaT)
  d(OCaT)/dtime = alpha_OT * dT * fT - beta_OT * OCaT
Component I_CaT_d_gate
  values: dT = 0.01, A_dT1 = 0.0025 second, k_dT = -0.6 per millivolt, V_dT = -53 millivolt
  infinity_dT = 1 / (1 + exp(k_dT * (Vm - V_dT)))
  tau_dT1 = A_dT1
  d(dT)/dtime = (infinity_dT - dT) / tau_dT1
Component I_CaT_f_gate
  values: fT = 0.001, A_fT1 = 0.019 second, A_fT2 = 6.75 second, A_fT3 = 2 per millivolt, A_fT4 = -40 millivolt, k_fT = 1 per millivolt, V_fT = -65 millivolt
  infinity_fT = 1 / (1 + exp(k_fT * (Vm - V_fT)))
  tau_fT1 = A_fT1 + (A_fT2 - A_fT1) / (1 + exp(A_fT3 * (Vm - A_fT4)))
  d(fT)/dtime = (infinity_fT - fT) / tau_fT1
Component I_CaExt
  values: gCaExt = 100 femtoampere, KCaExt = 1 micromolar
  I_CaExt = gCaExt * CCy / (KCaExt + CCy)
Component I_Kv1_1
  values: g_Kv1_1 = 10 picosiemens
  I_Kv1_1 = g_Kv1_1 * dv1_1 * fv1_1 * (Vm - EK)
Component I_Kv1_1_d_gate
  values: dv1_1 = 0, A_dv1_11 = 1000 first order rate constant, A_dv1_12 = 0.8, A_dv1_13 = -0.13 per millivolt, A_dv1_14 = 25 millivolt
  alpha_dv1_1 = A_dv1_11 * (A_dv1_12 / (1 + exp(A_dv1_13 * (Vm - A_dv1_14))) + 1 - A_dv1_12)
  beta_dv1_1 = A_dv1_11 * (A_dv1_12 - A_dv1_12 / (1 + exp(A_dv1_13 * (Vm - A_dv1_14))))
  d(dv1_1)/dtime = alpha_dv1_1 * (1 - dv1_1) - beta_dv1_1 * dv1_1
Component I_Kv1_1_f_gate
  values: fv1_1 = 1, A_fv1_11 = 333 first order rate constant, A_fv1_12 = 0.1, A_fv1_13 = 0.23 per millivolt, A_fv1_14 = 44.8 millivolt
  alpha_fv1_1 = A_fv1_11 * (A_fv1_12 / (1 + exp(A_fv1_13 * (Vm - A_fv1_14))) + 1 - A_fv1_12)
  beta_fv1_1 = A_fv1_11 * (A_fv1_12 - A_fv1_12 / (1 + exp(A_fv1_13 * (Vm - A_fv1_14))))
  d(fv1_1)/dtime = alpha_fv1_1 * (1 - fv1_1) - beta_fv1_1 * fv1_1
Component I_KERG
  values: g_KERG = 6 picosiemens
  I_KERG = g_KERG * dERG * (Vm - EK)
Component I_KERG_d_gate
  values: dERG = 0, A_dERG1 = 1000 first order rate constant, A_dERG2 = 0.7, A_dERG3 = -0.56 per millivolt, A_dERG4 = 30 millivolt
  alpha_dERG = A_dERG1 * (A_dERG2 / (1 + exp(A_dERG3 * (Vm - A_dERG4))) + 1 - A_dERG2)
  beta_dERG = A_dERG1 * (A_dERG2 - A_dERG2 / (1 + exp(A_dERG3 * (Vm - A_dERG4))))
  d(dERG)/dtime = alpha_dERG * (1 - dERG) - beta_dERG * dERG
Component I_KB
  values: g_KB = 13.5 picosiemens, EKB = -70 millivolt
  I_KB = g_KB * (Vm - EKB)
Component I_L
  values: g_L = 0.8 picosiemens, EL = 0 millivolt
  I_L = g_L * (Vm - EL)
Component membrane
  values: Vm = -70 millivolt, Cm = 20 picofarad
  d(Vm)/dtime = (-1 / Cm) * (I_ion_Cy + I_ion_PU1 + I_ion_PU2 + I_ion_PU3 + I_ion_PU4 + I_ion_PU5 + I_ion_PU6 + I_ion_PU7 + I_ion_PU8 + I_ion_PU9 + I_ion_PU10)
  I_ion_Cy = I_CaT + I_CaExt + I_Kv1_1 + I_KERG + I_KB + I_L
Component Nerst_potentials
  ECa_Cy = R * T / (2 * F) * ln(CO / CCy)
  EK = R * T / F * ln(KO / Ki)
Component CCy
  values: CCy = 0.12 micromolar, lambda_S2_Cy = 0.001, delta_SCy = 0.002 micromolar per coulomb
  d(CCy)/dtime = JCy - (lambda_S2_Cy * JS2Cy1 + lambda_S2_Cy * JS2Cy2 + lambda_S2_Cy * JS2Cy3 + lambda_S2_Cy * JS2Cy4 + lambda_S2_Cy * JS2Cy5 + lambda_S2_Cy * JS2Cy6 + lambda_S2_Cy * JS2Cy7 + lambda_S2_Cy * JS2Cy8 + lambda_S2_Cy * JS2Cy9 + lambda_S2_Cy * JS2Cy10 + delta_SCy / 2 * (I_CaT + I_CaExt))
Component JS2Cy
  values: mu_S2Cy1 = 0 first order rate constant, mu_S2Cy2 = 0.3361 first order rate constant, mu_S2Cy3 = 0.3658 first order rate constant, mu_S2Cy4 = 0.4357 first order rate constant, mu_S2Cy5 = 0.5351 first order rate constant, mu_S2Cy6 = 0.6366 first order rate constant, mu_S2Cy7 = 0.7386 first order rate constant, mu_S2Cy8 = 0.8361 first order rate constant, mu_S2Cy9 = 0.932 first order rate constant, mu_S2Cy10 = 1.0185 first order rate constant
  JS2Cy1 = mu_S2Cy1 * (CCy - CS21)
  JS2Cy2 = mu_S2Cy2 * (CCy - CS22)
  JS2Cy3 = mu_S2Cy3 * (CCy - CS23)
  JS2Cy4 = mu_S2Cy4 * (CCy - CS24)
  JS2Cy5 = mu_S2Cy5 * (CCy - CS25)
  JS2Cy6 = mu_S2Cy6 * (CCy - CS26)
  JS2Cy7 = mu_S2Cy7 * (CCy - CS27)
  JS2Cy8 = mu_S2Cy8 * (CCy - CS28)
  JS2Cy9 = mu_S2Cy9 * (CCy - CS29)
  JS2Cy10 = mu_S2Cy10 * (CCy - CS210)
Component JS1S2
  values: mu_A = 0.3 first order rate constant, mu_B = 0.24 first order rate constant
  JS1S2_1 = mu_S1S2_1 * (CS21 - CS11)
  JS1S2_2 = mu_S1S2_2 * (CS22 - CS12)
  JS1S2_3 = mu_S1S2_3 * (CS23 - CS13)
  JS1S2_4 = mu_S1S2_4 * (CS24 - CS14)
  JS1S2_5 = mu_S1S2_5 * (CS25 - CS15)
  JS1S2_6 = mu_S1S2_6 * (CS26 - CS16)
  JS1S2_7 = mu_S1S2_7 * (CS27 - CS17)
  JS1S2_8 = mu_S1S2_8 * (CS28 - CS18)
  JS1S2_9 = mu_S1S2_9 * (CS29 - CS19)
  JS1S2_10 = mu_S1S2_10 * (CS210 - CS110)
  mu_S1S2_1 = mu_A + (mu_B - mu_A) * (1 - 1) / (n_PU - 1)
  mu_S1S2_2 = mu_A + (mu_B - mu_A) * (2 - 1) / (n_PU - 1)
  mu_S1S2_3 = mu_A + (mu_B - mu_A) * (3 - 1) / (n_PU - 1)
  mu_S1S2_4 = mu_A + (mu_B - mu_A) * (4 - 1) / (n_PU - 1)
  mu_S1S2_5 = mu_A + (mu_B - mu_A) * (5 - 1) / (n_PU - 1)
  mu_S1S2_6 = mu_A + (mu_B - mu_A) * (6 - 1) / (n_PU - 1)
  mu_S1S2_7 = mu_A + (mu_B - mu_A) * (7 - 1) / (n_PU - 1)
  mu_S1S2_8 = mu_A + (mu_B - mu_A) * (8 - 1) / (n_PU - 1)
  mu_S1S2_9 = mu_A + (mu_B - mu_A) * (9 - 1) / (n_PU - 1)
  mu_S1S2_10 = mu_A + (mu_B - mu_A) * (10 - 1) / (n_PU - 1)
Component JCy
  values: mu_Cy = 1.3 first order rate constant, C_infinity = 0.12 micromolar
  JCy = mu_Cy * (C_infinity - CCy)
Component model_parameters
  values: R = 0.008314 attojoule per zeptomole kelvin, F = 0.09649 femtocoulomb per zeptomole, T = 310.16 kelvin, CO = 1800 micromolar, KO = 5400 micromolar, Ki = 145000 micromolar, P = 1 micromolar, n_PU = 10